MNXR179080: TRANS-RXNBWI-115630.ce.maizeexp.CPD-9007_CPD-9007

Reaction: ADP-alpha-D-ribose 1'',2''-cyclic phosphate (MNXM6154) [side 1] = ADP-alpha-D-ribose 1'',2''-cyclic phosphate (MNXM6154) [side 2]
Mass and charge balanced. Transport between compartments.
Compounds:
- ADP-alpha-D-ribose 1'',2''-cyclic phosphate (MNXM6154; chebi:76596), C15H19N5O16P3, charge -3, SMILES NC1=NC=NC2=C1N=CN2[C@@H]1O[C@H](COP(=O)([O-])OP(=O)([O-])OC[C@H]2O[C@@H]3OP(=O)([O-])O[C@@H]3[C@@H]2O)[C@@H](O)[C@H]1O

The same reaction in each source database:
- ModelSEED rxn29899 (TRANS-RXNBWI-115630.ce.maizeexp.CPD-9007_CPD-9007): ADP-ribose 1'',2''-phosphate [outside] = ADP-ribose 1'',2''-phosphate [inside]
- ModelSEED rxn38771 (TRANS-RXNBWI-115630.cg.maizeexp.CPD-9007_CPD-9007): ADP-ribose 1'',2''-phosphate [inside] = ADP-ribose 1'',2''-phosphate [outside]
